Left side:
- (3R)-hydroxy-(17Z,20Z,23Z,26Z,29Z)-dotriacontapentaenoyl-CoA [(3R,17Z,20Z,23Z,26Z,29Z)-3-hydroxydotriacontapentaenoyl-CoA(4−)]: CHEBI:76473; formula C53H84N7O18P3S, charge -4; SMILES CC/C=C\C/C=C\C/C=C\C/C=C\C/C=C\CCCCCCCCCCCCC[C@@H](O)CC(=O)SCCNC(=O)CCNC(=O)[C@H](O)C(C)(C)COP(=O)([O-])OP(=O)([O-])OC[C@H]1O[C@@H](n2cnc3c(N)ncnc32)[C@H](O)[C@@H]1OP(=O)([O-])[O-]
Right side:
- (2E,17Z,20Z,23Z,26Z,29Z)-dotriacontahexaenoyl-CoA [(2E,17Z,20Z,23Z,26Z,29Z)-dotriacontahexaenoyl-CoA(4−)]: CHEBI:76474; formula C53H82N7O17P3S, charge -4; SMILES CC/C=C\C/C=C\C/C=C\C/C=C\C/C=C\CCCCCCCCCCCCC/C=C/C(=O)SCCNC(=O)CCNC(=O)[C@H](O)C(C)(C)COP(=O)([O-])OP(=O)([O-])OC[C@H]1O[C@@H](n2cnc3c(N)ncnc32)[C@H](O)[C@@H]1OP(=O)([O-])[O-]
- H2O [water]: CHEBI:15377; formula H2O, charge 0; SMILES O
Reaction SMILES (left to right): CC/C=C\C/C=C\C/C=C\C/C=C\C/C=C\CCCCCCCCCCCCC[C@@H](O)CC(=O)SCCNC(=O)CCNC(=O)[C@H](O)C(C)(C)COP(=O)([O-])OP(=O)([O-])OC[C@H]1O[C@@H](N2C=NC3=C2N=CN=C3N)[C@H](O)[C@@H]1OP(=O)([O-])[O-]>>CC/C=C\C/C=C\C/C=C\C/C=C\C/C=C\CCCCCCCCCCCCC/C=C/C(=O)SCCNC(=O)CCNC(=O)[C@H](O)C(C)(C)COP(=O)([O-])OP(=O)([O-])OC[C@H]1O[C@@H](N2C=NC3=C2N=CN=C3N)[C@H](O)[C@@H]1OP(=O)([O-])[O-].[H]O[H]
Status: approved, chemically balanced.

Literature: PMID:18554506

These participants make up RHEA:39523: (3R)-hydroxy-(17Z,20Z,23Z,26Z,29Z)-dotriacontapentaenoyl-CoA = (2E,17Z,20Z,23Z,26Z,29Z)-dotriacontahexaenoyl-CoA + H2O
Gene Ontology function: GO:0080023 (2E)-enoyl-CoA hydratase activity
Specific form of: a (3R)-3-hydroxyacyl-CoA = a (2E)-enoyl-CoA + H2O (RHEA:26526)
